A compound

[Properties]
  Formula: C21H30N6O12PSR(C5H8O6PR)n

[Reactions]
  L-Methionyl-tRNA + 10-Formyltetrahydrofolate <=> Tetrahydrofolate + this compound (R03940, EC 2.1.2.9)

[Pathways]
  Aminoacyl-tRNA biosynthesis (map00970)

Name of this compound: N-Formylmethionyl-tRNA
KEGG compound C03294

[Comment]
  Generic compound in reaction hierarchy

[Cross-references]
  PubChem: 6151
  ChEBI: 17119
